Reaction: an oxidized putidaredoxin [iron-sulfur] cluster (MNXM12543) + (+)-6-endo-hydroxycamphor (MNXM741766) + H2O (WATER) = a reduced putidaredoxin [iron-sulfur] cluster (MNXM163571) + (1R,4R)-camphor (MNXM732948) + O2 (MNXM735438)
Not balanced or not checked.
Compounds:
- an oxidized putidaredoxin [iron-sulfur] cluster (MNXM12543; metacycM:Oxidized-Putidaredoxins), Fe2S2*8, charge 2, SMILES [*][*][Fe+3]1([*][*])[S-2][Fe+3]([*][*])([*][*])[S-2]1
- (+)-6-endo-hydroxycamphor (MNXM741766; chebi:64787), C10H16O2, charge 0, SMILES CC1(C)[C@H]2CC(=O)[C@]1(C)[C@H](O)C2
- H2O (WATER; mnx:WATER), H2O, charge 0, SMILES [H]O[H]
- a reduced putidaredoxin [iron-sulfur] cluster (MNXM163571; metacycM:Reduced-Putidaredoxins), Fe2S2*8, charge 1, SMILES [*][*][Fe+2]1([*][*])[S-2][Fe+3]([*][*])([*][*])[S-2]1
- (1R,4R)-camphor (MNXM732948; chebi:15396), C10H16O, charge 0, SMILES CC1(C)[C@@H]2CC[C@@]1(C)C(=O)C2
- O2 (MNXM735438; chebi:15379), O2, charge 0, SMILES O=O

The same reaction in each source database:
- ModelSEED: O2 + 2 H+ + D-Camphor + Reduced-Putidaredoxins = H2O + (+)-6-endo-hydroxycamphor + Oxidized-Putidaredoxins

Names: (+)-camphor 6-endo-hydroxylase; RXN-13325.c
EC numbers: 1.14.15.-
Source identifiers: ModelSEED rxn23584
MetaNetX MNXR176665
